Organism: Homo sapiens

Regulation collected from pathway and interaction resources:
- [this gene product] ([this gene product]) activates [this gene product] [HINT, HPRD, PhosphoSite, SIGNOR, dbPTM, iPTMnet; PMID 26637668, 15610029]
- Signalling regulators without a cited paper, each activates [this gene product]: AKT1, CDC42, RAC1 [Cui2007, Wang]
- AR (Androgen receptor) regulates transcription of [this gene product] [HTRIdb; PMID 20610535]
- hsa-miR-148a targets the mRNA of [this gene product] [miRTarBase; PMID 26253263]
- hsa-miR-148b targets the mRNA of [this gene product] [miRTarBase; PMID 26573018]
- hsa-miR-24-3p targets the mRNA of [this gene product] [miRTarBase; PMID 24234653]
- hsa-miR-574-5p targets the mRNA of [this gene product] [miRTarBase; PMID 31663119]
- Phosphorylation at Thr312 by [this gene product] [HPRD, KEA, PhosphoSite, SIGNOR, phosphoELM; PMID 15610029]
- Binding partners, no direction known: YWHAG [HINT, IntAct; PMID 36931259, 32814053]

Intercellular roles and location: intracellular, receptor
SignaLink pathways: Receptor tyrosine kinase

Target: MAP3K9
Identifier: P80192
Protein name: Mitogen-activated protein kinase kinase kinase 9